EC 4.1.1.39: ribulose-bisphosphate carboxylase (BRENDA) (part 6 of 12)
Reaction: 2 3-phospho-D-glycerate + 2 H+ = D-ribulose 1,5-bisphosphate + CO2 + H2O

Zhang, C.; Chen, L.; Shi, D.; Chen, G.; Lu, C.; Wang, P.; Wang, J.; Chu, H.; Zhou, Q.; Zuo, M.; Sun, L. Characteristics of ribulose-1,5-bisphosphate carboxylase and C4 pathway key enzymes in flag leaves of a super-high-yield hybrid rice and its parents during the reproductive stage (2007), S. Afr. J. Bot., 73, 22-28.
Organisms: Oryza sativa
Protein: strains Wumang 9311, Peiai 64S, and hybrid LiangYouPeiJiu
Substrates and products: D-ribulose 1,5-bisphosphate + CO2 + H2O -> 3-phospho-D-glycerate
Source tissue: leaf
Names used: ribulose-1,5-bisphosphate carboxylase; RuBPcase

Xuming, W.; Fengqing, G.; Linglan, M.; Jie, L.; Sitao, Y.; Ping, Y.; Fashui, H. Effects of nano-anatase on ribulose-1, 5-bisphosphate carboxylase/oxygenase mRNA expression in spinach (2008), Biol. Trace Elem. Res., 126, 280-289.
Organisms: Spinacia oleracea
Natural substrates and products: 3-phospho-D-glycerate + H+ -> D-ribulose 1,5-bisphosphate + CO2 + H2O
Activators (+): nano-anatase (the activity of Rubisco in the nano-anatase treated spinach is significantly higher than the control, by up to 2.33 times)
Specific activity: oxygenase activity, control 0.00524, bulk-TiO2 0.00519, nano-anatase, TiO2 treated 0.00580; 1.21 µmol/min/mg (carboxylase activity, control); 1.24 µmol/min/mg (carboxylase activity, bulk-TiO2); 2.83 µmol/min/mg (carboxylase activity, nano-anatase, TiO2 treated)
Molecular weight: 14400 Da (Rubisco small subunit, rbcS, determined by SDS-PAGE and Western blot analysis); 55000 Da (Rubisco large subunit, rbcL, determined by SDS-PAGE and Western blot analysis)
Names used: ribulose-1,5-bisphosphate carboxylase/oxygenase; ribulose-bisphosphate carboxylase; Rubisco

Abat, J.K.; Mattoo, A.K.; Deswal, R. S-nitrosylated proteins of a medicinal CAM plant Kalanchoe pinnata ribulose-1,5-bisphosphate carboxylase/oxygenase activity targeted for inhibition (2008), FEBS J., 275, 2862-2872.
Organisms: Kalanchoe pinnata
Protein: I1UMG7 (Rubisco large subunit, small subunit, precursor, small subunit chain 2B, chloroplast precursor, identified by MALDI-TOF mass spectrometry)
Natural substrates and products: 3-phospho-D-glycerate + H+ -> D-ribulose 1,5-bisphosphate + CO2 + H2O
Metals and ions: Mg2+
Inhibitors (-): S-nitrosoglutathione (inactivation by nitrosylation)
Localisation: S-nitrosoproteome
Source tissue: leaf
Post-translational modification: nitrosylation
Molecular weight: 14400 Da (Rubisco small subunit, rbcS, determined by SDS-PAGE and silver staining, verified by MALDI-TOF mass spectrometry); 20190 Da (Rubisco small subunit, precursor, identified by MALDI-TOF mass spectrometry); 20350 Da (Rubisco small subunit chain 2B, chloroplast precursor, identified by MALDI-TOF mass spectrometry); 48850 Da (Rubisco large subunit, identified by MALDI-TOF mass spectrometry); 55000 Da (Rubisco large subunit, rbcL, determined by SDS-PAGE and silver staining, verified by MALDI-TOF mass spectrometry)
pH optimum: 8 (activity assay)
Temperature optimum: 30 °C (activity assay)
Purification: to identify the S-nitrosylated proteins, neutravidin affinity chromatography is used to purify biotinylated proteins from Kalanchoe pinnata leaf extracts
Names used: ribulose-1,5-bisphosphate carboxylase/oxygenase; Rubisco

Rinke, C.; Schmitz-Esser, S.; Loy, A.; Horn, M.; Wagner, M.; Bright, M. High genetic similarity between two geographically distinct strains of the sulfur-oxidizing symbiont Candidatus Thiobios zoothamnicoli (2009), FEMS Microbiol. Ecol., 67, 229-241.
Organisms: Candidatus Thiobios zoothamnicoli
Protein: B8QCU8 (ectosymbiont of Zoothamnium niveum)
Natural substrates and products: 3-phospho-D-glycerate + H+ -> D-ribulose 1,5-bisphosphate + CO2 + H2O
Cloning: gene cbbL, form IA RuBisCo, and gene cbbM, form II RuBisCo, are cloned using the TopoTA cloning kit and subsequently sequenced
Names used: Ribulose 1,5-bisphosphate carboxylase/oxygenase; Rubisco

Dou, Z.; Heinhorst, S.; Williams, E.B.; Murin, C.D.; Shively, J.M.; Cannon, G.C. CO2 fixation kinetics of Halothiobacillus neapolitanus mutant carboxysomes lacking carbonic anhydrase suggest the shell acts as a diffusional barrier for CO2 (2008), J. Biol. Chem., 283, 10377-10384.
Organisms: Halothiobacillus neapolitanus
Protein: cbbL (O85040), cbbS (P45686) (Rubisco large subunit, cbbL, small subunit, cbbS)
Natural substrates and products: 3-phospho-D-glycerate + H+ -> D-ribulose 1,5-bisphosphate + CO2 + H2O
KM: 0.1462 mM for D-ribulose 1,5-bisphosphate (apparent Km for wild type carboxysome); 0.1747 mM for D-ribulose 1,5-bisphosphate (apparent Km for mutant carboxysome lacking carbonic anhydrase)
Localisation: carboxysome
Molecular weight: 10000 Da (Rubisco small subunit, CbbS, determined by SDS-PAGE); 52000 Da (Rubisco large subunit, CbbL, determined by SDS-PAGE)
pH optimum: 8 (radiometric RubisCo assay)
Names used: Ribulose 1,5-bisphosphate carboxylase/oxygenase; Rubisco

Ashida, H.; Saito, Y.; Nakano, T.; Tandeau de Marsac, N.; Sekowska, A.; Danchin, A.; Yokota, A. RuBisCO-like proteins as the enolase enzyme in the methionine salvage pathway: functional and evolutionary relationships between RuBisCO-like proteins and photosynthetic RuBisCO (2008), J. Exp. Bot., 59, 1543-1554.
Organisms: Bacillus subtilis
Substrates and products: Bacillus subtilis RLP catalyses the 2,3-diketo-5-methylthiopentyl-1-phosphate enolase reaction in the methionine salvage pathway
Names used: RLP; RuBisCO-like protein (RuBisCo homologue, not able to catalyse the carboxylase or the oxygenase reactions that are catalysed by photosynthetic RuBisCO)

Andersson, I. Catalysis and regulation in Rubisco (2008), J. Exp. Bot., 59, 1555-1568.
Organisms: Bacteria, cyanobacterium, Embryophyta
Protein: photosynthetic bacteria [Bacteria]
Natural substrates and products: 3-phospho-D-glycerate + H+ <=> D-ribulose 1,5-bisphosphate + CO2 + H2O [Bacteria, Embryophyta, cyanobacterium]
Metals and ions: CO2 [Bacteria]; Mg2+ [Bacteria, Embryophyta, cyanobacterium]
Activators (+): CO2 [Embryophyta, cyanobacterium]; Mg2+ [Embryophyta, cyanobacterium]; modulation of the activity of Rubisco has been observed by the binding of various effectors such as anions, sulfate, inorganic phosphate or phosphorylated sugars [Embryophyta, cyanobacterium]; modulation of the activity of Rubisco has been observed by the binding of various effectors such as anions, sulphate, inorganic phosphate or phosphorylated sugars [Bacteria]; Rubisco activase [Bacteria, Embryophyta, cyanobacterium]
Inhibitors (-): 2-carboxyarabinitol 1-phosphate (CA1P) [Bacteria, cyanobacterium, Embryophyta]; D-xylulose 1,5-bisphosphate (XuBP) [cyanobacterium]; xylulose-1,5-bisphosphate (XuBP) [Bacteria, Embryophyta]
Source tissue: leaf [Embryophyta]
Subunits: multimer [Bacteria, Embryophyta, cyanobacterium]
Molecular weight: 18000 Da (small subunit, 12-18 kDa) [Bacteria, Embryophyta, cyanobacterium]; 55000 Da (large subunit, 50-55 kDa) [Bacteria, Embryophyta, cyanobacterium]
Names used: ribulose-1,5-bisphosphate carboxylase/oxygenase [Bacteria, Embryophyta, cyanobacterium]; Rubisco [Bacteria, Embryophyta, cyanobacterium]

Prins, A.; van Heerden, P.D.; Olmos, E.; Kunert, K.J.; Foyer, C.H. Cysteine proteinases regulate chloroplast protein content and composition in tobacco leaves: a model for dynamic interactions with ribulose-1,5-bisphosphate carboxylase/oxygenase (Rubisco) vesicular bodies (2008), J. Exp. Bot., 59, 1935-1950.
Organisms: Nicotiana tabacum
Localisation: chloroplast; cytoplasmic vesicle (RubisCO vesicular bodies in the palisade cells of young leaves outside the chloroplasts)
Source tissue: leaf
Names used: ribulose-1,5-bisphosphate carboxylase/oxygenase; Rubisco

Dunbar, M.; Murphy, T.M. DNA analysis of natural fiber rope (2009), J. Forensic Sci., 54, 108-113.
Organisms: Agave sisalana, Cannabis sativa, Corchorus olitorius, Linum usitatissimum, Musa cavendishii
Localisation: plastid [Corchorus olitorius, Linum usitatissimum, Cannabis sativa, Musa cavendishii, Agave sisalana]
Names used: rbcL [Corchorus olitorius, Linum usitatissimum, Cannabis sativa, Musa cavendishii, Agave sisalana]; ribulose bisphosphate carboxylase/oxygenase large subunit [Corchorus olitorius, Linum usitatissimum, Cannabis sativa, Musa cavendishii, Agave sisalana]

Cho, J.; Hwang, H.; Cho, M.; Kwon, Y.; Jeon, J.; Bhoo, S.H.; Hahn, T. The effect of DTT in protein preparations for proteomic analysis: Removal of a highly abundant plant enzyme, ribulose bisphosphate carboxylase/oxygenase (2008), J. Plant Biol., 51, 297-301.
Organisms: Oryza sativa
Protein: Oryza sativa L. Dongjin
Localisation: chloroplast
Source tissue: leaf
Application: analysis (a method is established to remove ribulose bisphosphate carboxylase/oxygenase from plant samples to obtain high quality and high resolution 2D gels in proteome analysis)
Names used: ribulose bisphosphate carboxylase/oxygenase; Rubisco

Alabi, O.J.; Kumar, P.L.; Naidu, R.A. Multiplex PCR for the detection of African cassava mosaic virus and East African cassava mosaic Cameroon virus in cassava (2008), J. Virol. Methods, 154, 111-120.
Organisms: Manihot esculenta
Source tissue: leaf
Names used: ribulose bisphosphate carboxylase/oxygenase large subunit; RubiscoL

Sorensen, B.; Jones, J.F.; Vernon, S.D.; Rajeevan, M.S. Transcriptional control of complement activation in an exercise model of chronic fatigue syndrome (2009), Mol. Med., 15, 34-42.
Organisms: Arabidopsis thaliana
Protein: rbcL (O03042)
Application: analysis (1 pg of plant mRNA, ribulose-1,5-bisphosphate carboxylase/oxygenase large subunit, is used to determine the efficiency of RT-PCR in general, and as a external reference gene for normalization of gene expression)
Names used: rbcL; ribulose-1,5-bisphosphate carboxylase/oxygenase large subunit

David-Schwartz, R.; Runo, S.; Townsley, B.; Machuka, J.; Sinha, N. Long-distance transport of mRNA via parenchyma cells and phloem across the host-parasite junction in Cuscuta (2008), New Phytol., 179, 1133-1141.
Organisms: Medicago sativa, Solanum lycopersicum
Protein: Ba71V-126 (Q65194) [Medicago sativa]; Solanum lycopersicum [Solanum lycopersicum]
Names used: ribulose-1,5-bisphosphate carboxylase/oxygenase small subunit [Solanum lycopersicum, Medicago sativa]; Rubisco [Solanum lycopersicum, Medicago sativa]

Gubernator, B.; Bartoszewski, R.; Kroliczewski, J.; Wildner, G.; Szczepaniak, A. Ribulose-1,5-bisphosphate carboxylase/oxygenase from thermophilic cyanobacterium Thermosynechococcus elongatus (2008), Photosynth. Res., 95, 101-109.
Organisms: Thermosynechococcus vestitus
Natural substrates and products: 3-phospho-D-glycerate + H+ -> D-ribulose 1,5-bisphosphate + CO2 + H2O
KM: 0.0204 mM for D-ribulose 1,5-bisphosphate; 0.0543 mM for CO2
kcat: 2.65 s-1 for CO2
Specific activity: 0.36 µmol/min/mg (purification step crude extract); 0.5 µmol/min/mg (purification step DEAE sepharose eluate); 1.83 µmol/min/mg (purification step MonoQ eluate)
Subunits: multimer
Molecular weight: 14000 Da (small subunit, determined by SDS-PAGE); 53000 Da (large subunit, determined by SDS-PAGE)
pH optimum: 8 (rubisco carboxylase assay)
Temperature optimum: 30 °C (rubisco carboxylase assay)
Thermal stability: 70 °C (the enzyme is stable and active up to 70°C and deactivated at 75°C)
Cloning: into the pUC18 plasmid for expression in Escherichia coli DH5alpha cells
Purification: using a HiTrapQ DEAE sepharose and a MonoQ column
Names used: green-like type rubisco; ribulose-1,5-bisphosphate carboxylase/oxygenase; Rubisco

Bhatti, S.; Colman, B. Inorganic carbon acquisition in some synurophyte algae (2008), Physiol. Plant., 133, 33-40.
Organisms: Mallomonas papillosa, Synura petersenii, Synura uvella
Natural substrates and products: 3-phospho-D-glycerate + H+ -> D-ribulose 1,5-bisphosphate + CO2 + H2O [Synura petersenii, Synura uvella, Mallomonas papillosa]
KM: 0.0182 mM for CO2 [Mallomonas papillosa]; 0.0284 mM for CO2 [Synura petersenii]; 0.0418 mM for CO2 [Synura uvella]
pH optimum: 8.2 (Rubisco activity assay) [Synura petersenii, Synura uvella, Mallomonas papillosa]
Temperature optimum: 30 °C (Rubisco activity assay) [Synura petersenii, Synura uvella, Mallomonas papillosa]
Purification: cell extracts are prepared [Synura petersenii]
Names used: ribulose-1,5-bisphosphate carboxylase/oxygenase [Synura petersenii, Synura uvella, Mallomonas papillosa]

Bagard, M.; Le Thiec, D.; Delacote, E.; Hasenfratz-Sauder, M.P.; Banvoy, J.; Gerard, J.; Dizengremel, P.; Jolivet, Y. Ozone-induced changes in photosynthesis and photorespiration of hybrid poplar in relation to the developmental stage of the leaves (2008), Physiol. Plant., 134, 559-574.
Organisms: Populus tremula x Populus alba
Protein: Populus tremula Michx. x Populus alba L. clone INRA 717-1B4
Natural substrates and products: 3-phospho-D-glycerate + H+ -> D-ribulose 1,5-bisphosphate + CO2 + H2O
Inhibitors (-): Ozone
Specific activity: the effect of ozone exposure on total Rubisco activity at three developmental stages of the tree is measured for 35 days
Source tissue: leaf
Names used: ribulose-1,5-bisphosphate carboxylase/oxygenase; Rubisco

Alonso, A.; Perez, P.; Martinez-Carrasco, R. Growth in elevated CO enhances temperature response of photosynthesis in wheat (2009), Physiol. Plant., 135, 109-120.
Organisms: Triticum aestivum
Natural substrates and products: 3-phospho-D-glycerate + H+ -> D-ribulose 1,5-bisphosphate + CO2 + H2O
Activators (+): CO2 (CO2 enrichment decreases the ribulose 1,5-bisphosphate, RuBP, -limited photosynthesis rates at lower temperatures and increases Rubisco- and RuBP-limited rates at higher temperatures)
Source tissue: flag leaf
Names used: ribulose-1,5-bisphosphate carboxylase/oxygenase; Rubisco

Carmo-Silva, A.E.; Powers, S.J.; Keys, A.J.; Arrabaca, M.C.; Parry, M.A. Photorespiration in C4 grasses remains slow under drought conditions (2008), Plant Cell Environ., 31, 925-940.
Organisms: Cynodon dactylon, Paspalum dilatatum, Zoysia japonica
Natural substrates and products: 3-phospho-D-glycerate + H+ -> D-ribulose 1,5-bisphosphate + CO2 + H2O [Cynodon dactylon, Paspalum dilatatum, Zoysia japonica]
Source tissue: leaf (bundle sheath cell) [Cynodon dactylon, Paspalum dilatatum, Zoysia japonica]
Names used: Ribulose 1,5-bisphosphate carboxylase/oxygenase [Cynodon dactylon, Paspalum dilatatum, Zoysia japonica]; Rubisco [Cynodon dactylon, Paspalum dilatatum, Zoysia japonica]

Ichikawa, K.; Miyake, C.; Iwano, M.; Sekine, M.; Shinmyo, A.; Kato, K. Ribulose 1,5-bisphosphate carboxylase/oxygenase large subunit translation is regulated in a small subunit-independent manner in the expanded leaves of tobacco (2008), Plant Cell Physiol., 49, 214-225.
Organisms: Nicotiana tabacum
Protein: RBCS (P69249)
Natural substrates and products: 3-phospho-D-glycerate + H+ -> D-ribulose 1,5-bisphosphate + CO2 + H2O
Localisation: chloroplast stroma
Source tissue: leaf
Subunits: multimer (ribulose 1,5-bisphosphate carboxylase/oxygenase is composed of eight small subunits encoded by rbcS on the nuclear genome and eight large subunits encoded by rbcL on the chloroplast genome)
Cloning: an antisense rbcS gene vector is constructed, the fragment is cloned into pUC118 and subsequently into pTGV2
Names used: Ribulose 1,5-bisphosphate carboxylase/oxygenase; Rubisco

Cruz, J.A.; Emery, C.; Wuest, M.; Kramer, D.M.; Lange, B.M. Metabolite profiling of Calvin cycle intermediates by HPLC-MS using mixed-mode stationary phases (2008), Plant J., 55, 1047-1060.
Organisms: Nicotiana tabacum
Natural substrates and products: 3-phospho-D-glycerate + H+ -> D-ribulose 1,5-bisphosphate + CO2 + H2O
Localisation: chloroplast
Source tissue: leaf
Application: analysis (a sensitive and robust mixed-mode high performance liquid chromatography-tandem mass spectrometry method is developed for the qualitative and quantitative determination of sugar phosphates)
Names used: ribulose-1,5-bisphosphate carboxylase/oxygenase

Ahsan, N.; Lee, D.G.; Lee, K.W.; Alam, I.; Lee, S.H.; Bahk, J.D.; Lee, B.H. Glyphosate-induced oxidative stress in rice leaves revealed by proteomic approach (2008), Plant Physiol. Biochem., 46, 1062-1070.
Organisms: Oryza sativa
Protein: Q5K3B1, RBCS (Q2QTJ7) (ribulose-1,5-bisphosphate carboxylase/oxygenase large chain and small subunit; Oryza sativa L. cv. Dongjin)
Natural substrates and products: 3-phospho-D-glycerate + H+ -> D-ribulose 1,5-bisphosphate + CO2 + H2O
Inhibitors (-): glyphosate (N-(phosphonomethyl)glycine, ribulose-1,5-bisphosphate carboxylase/oxygenase large subunit is significantly decreased by the treatment with the herbicide); paraquat (ribulose-1,5-bisphosphate carboxylase/oxygenase large subunit is significantly decreased by the treatment with the herbicide)
Source tissue: leaf
Subunits: multimer
Molecular weight: 17000 Da (determined by MALDI-TOF MS analysis, small subunit); 19000 Da (theoretical, small subunit); 52000 Da (determined by MALDI-TOF MS analysis, large chain); 52000 Da (theoretical, large chain)
pI: 6.2 (determined by two-dimensional electrophoresis, large chain); 6.2 (theoretical pI-value, large chain); 6.6 (determined by two-dimensional electrophoresis, small subunit); 8.9 (theoretical pI-value, small subunit)
Names used: ribulose-1,5-bisphosphate carboxylase/oxygenase; Rubisco

Andersson, I.; Backlund, A. Structure and function of Rubisco (2008), Plant Physiol. Biochem., 46, 275-291.
Organisms: Chlamydomonas reinhardtii, Chlorobaculum tepidum, Cupriavidus necator, Galdieria partita, Geobacillus kaustophilus, Halothiobacillus neapolitanus, Nicotiana tabacum, Rhodopseudomonas palustris, Synechococcus sp., Thermococcus kodakarensis, Oryza sativa, Pyrococcus horikoshii, Rhodospirillum rubrum, Spinacia oleracea
Protein: RBCS2 (P08475) [Chlamydomonas reinhardtii]; RBCS (Q0INY7) [Oryza sativa]; rbcL (O58677) [Pyrococcus horikoshii]; cbbM (P04718) [Rhodospirillum rubrum]; rbcS (O20253) [Spinacia oleracea]
Natural substrates and products: 3-phospho-D-glycerate + H+ <=> D-ribulose 1,5-bisphosphate + CO2 + H2O [Nicotiana tabacum, Rhodopseudomonas palustris, Cupriavidus necator, Halothiobacillus neapolitanus, Synechococcus sp., Chlorobaculum tepidum, Thermococcus kodakarensis, Galdieria partita, Geobacillus kaustophilus, Chlamydomonas reinhardtii, Rhodospirillum rubrum, Pyrococcus horikoshii, Spinacia oleracea, Oryza sativa]; D-ribulose 1,5-bisphosphate + O2 -> 2-phosphoglycolate + 3-phospho-D-glycerate [Rhodospirillum rubrum]
Subunits: multimer (catalytic large and small subunit) [Nicotiana tabacum, Rhodopseudomonas palustris, Cupriavidus necator, Halothiobacillus neapolitanus, Synechococcus sp., Chlorobaculum tepidum, Thermococcus kodakarensis, Galdieria partita, Geobacillus kaustophilus, Chlamydomonas reinhardtii, Rhodospirillum rubrum, Pyrococcus horikoshii, Spinacia oleracea, Oryza sativa]
Names used: ribulose-1,5-bisphosphate carboxylase/oxygenase [Nicotiana tabacum, Rhodopseudomonas palustris, Cupriavidus necator, Halothiobacillus neapolitanus, Synechococcus sp., Chlorobaculum tepidum, Thermococcus kodakarensis, Galdieria partita, Geobacillus kaustophilus, Chlamydomonas reinhardtii, Rhodospirillum rubrum, Pyrococcus horikoshii, Spinacia oleracea, Oryza sativa]; Rubisco [Nicotiana tabacum, Rhodopseudomonas palustris, Cupriavidus necator, Halothiobacillus neapolitanus, Synechococcus sp., Chlorobaculum tepidum, Thermococcus kodakarensis, Galdieria partita, Geobacillus kaustophilus, Chlamydomonas reinhardtii, Rhodospirillum rubrum, Pyrococcus horikoshii, Spinacia oleracea, Oryza sativa]

Uniacke, J.; Zerges, W. Chloroplast protein targeting involves localized translation in Chlamydomonas (2009), Proc. Natl. Acad. Sci. USA, 106, 1439-1444.
Organisms: Chlamydomonas reinhardtii, Chlamydomonas reinhardtii CC-503
Protein: RBCS2 (P08475) (ribulose bisphosphate carboxylase small chain) [Chlamydomonas reinhardtii, Chlamydomonas reinhardtii CC-503]
Natural substrates and products: 3-phospho-D-glycerate + H+ -> D-ribulose 1,5-bisphosphate + CO2 + H2O [Chlamydomonas reinhardtii, Chlamydomonas reinhardtii CC-503]
Localisation: chloroplast [Chlamydomonas reinhardtii]
Names used: ribulose bisphosphate carboxylase [Chlamydomonas reinhardtii]; Rubisco [Chlamydomonas reinhardtii]

Tanaka, S.; Sawaya, M.R.; Phillips, M.; Yeates, T.O. Insights from multiple structures of the shell proteins from the beta-carboxysome (2009), Protein Sci., 18, 108-120.
Organisms: Synechocystis sp. PCC 6803
Natural substrates and products: 3-phospho-D-glycerate + H+ -> D-ribulose 1,5-bisphosphate + CO2 + H2O
Localisation: carboxysome
Names used: ribulose-1,5-bisphosphate carboxylase/oxygenase; Rubisco

Park, S.W.; Hwang, E.H.; Jang, H.S.; Lee, J.H.; Kang, B.S.; Oh, J.I.; Kim, Y.M. Presence of duplicate genes encoding a phylogenetically new subgroup of form I ribulose 1,5-bisphosphate carboxylase/oxygenase in Mycobacterium sp. strain JC1 DSM 3803 (2009), Res. Microbiol., 160, 159-165.
Organisms: Mycobacterium sp., Mycobacterium sp. DSM 3803 / JC1
Protein: cbbL-1 (A8C9T6), cbbS-1 (A8C9T7), cbbL-2 (A8C9T8), cbbS-2 (A8C9T9) (cbbL-1 (A8C9T6), cbbS-1 (A8C9T7): large subunit-1 and small subunit-1; cbbL-2 (A8C9T8), cbbS-2 (A8C9T9): large subunit-2 and small subunit-2) [Mycobacterium sp., Mycobacterium sp. DSM 3803 / JC1]
Natural substrates and products: 3-phospho-D-glycerate + H+ -> D-ribulose 1,5-bisphosphate + CO2 + H2O [Mycobacterium sp., Mycobacterium sp. DSM 3803 / JC1]
Subunits: heterooctamer (form I RubisCO ia an oligomer of four large and four small subunits) [Mycobacterium sp.]
Molecular weight: 16000 Da (small subunit, determined by SDS-PAGE and Western blot analysis) [Mycobacterium sp.]; 52000 Da (large subunit, determined by SDS-PAGE and Western blot analysis) [Mycobacterium sp.]
Cloning: into the pGEM-T easy vector and subsequently into pET-22b+ for expression in Escherichia coli BL21DE3 cells [Mycobacterium sp.]
Names used: CbbL-1 (large subunit subtype 1) [Mycobacterium sp.]; CbbL-2 (large subunit subtype 2) [Mycobacterium sp.]; CbbS-1 (small subunit subtype 1) [Mycobacterium sp.]; CbbS-2 (small subunit subtype 2) [Mycobacterium sp.]; Ribulose 1,5-bisphosphate carboxylase/oxygenase [Mycobacterium sp.]; Rubisco [Mycobacterium sp.]; RubisCO redlike form I [Mycobacterium sp.]

Swingley, W.D.; Sadekar, S.; Mastrian, S.D.; Matthies, H.J.; Hao J.; Ramos, H.; Acharya, C.R.; Conrad, A.L.; Taylor, H.L.; Dejesa, L.C.; Shah, M.K.; O'huallachain, M.E.; Lince, M.T.; Blankenship, R.E.; Beatty, J.T.; Touchman, J.W. The complete genome sequence of Roseobacter denitrificans reveals a mixotrophic rather than photosynthetic metabolism (2007), J. Bacteriol., 189, 683-690.
Organisms: no activity in Roseobacter denitrificans OCh 114

Witte, B.; John, D.; Wawrik, B.; Paul, J.H.; Dayan, D.; Tabita, F.R. Functional prokaryotic RubisCO from an oceanic metagenomic library (2010), Appl. Environ. Microbiol., 76, 2997-3003.
Organisms: Synechococcus, Synechococcus sp.
Protein: Q0QKD8 [Synechococcus]
Function: physiological function (rbcl complements both photoheterotrophic and photoautotrophic growth of a RubisCO deletion strain of Rhodobacter capsulatus, strain SBI/II-) [Synechococcus]; physiological function (rbcLS complements both photoheterotrophic and photoautotrophic growth of a RubisCO deletion strain of Rhodobacter capsulatus, strain SBI/II-) [Synechococcus sp.]
Cloning: recombinantly expressed in Escherichia coli [Synechococcus sp., Synechococcus]
Purification: using column chromatography [Synechococcus sp., Synechococcus]
Names used: rbcL [Synechococcus]; rbcLS [Synechococcus sp.]; Ribulose 1,5-bisphosphate carboxylase/oxygenase [Synechococcus sp., Synechococcus]; Rubisco [Synechococcus sp., Synechococcus]

Liggins, J.R.; Gready, J.E. Putative functional role for the invariant aspartate 263 residue of Rhodospirillum rubrum Rubisco (2009), Biochemistry, 48, 2226-2236.
Organisms: Rhodospirillum rubrum
Protein: cbbM (P04718)
Substrates and products: D-Ribulose 1,5-bisphosphate + CO2 -> ?
Metals and ions: Mg2+
KM: 0.0013 mM for D-ribulose 1,5-bisphosphate (mutant D263Q); 0.0042 mM for D-ribulose 1,5-bisphosphate (mutant D263E); 0.005 mM for D-ribulose 1,5-bisphosphate (mutant D263A); 0.0089 mM for D-ribulose 1,5-bisphosphate (mutant D263S); 0.009 mM for CO2 (mutant D263S); 0.0098 mM for D-ribulose 1,5-bisphosphate (mutant D263N); 0.0128 mM for D-ribulose 1,5-bisphosphate (wild-type); 0.014 mM for CO2 (mutant D263Q); 0.018 mM for CO2 (mutant D263A); 0.026 mM for CO2 (mutant D263N); 0.076 mM for CO2 (mutant D263E); 0.446 mM for CO2 (wild-type)
kcat: 0.2 s-1 for D-ribulose 1,5-bisphosphate (mutant D263Q, cosubstrate: CO2); 0.2 s-1 for CO2 (mutant D263Q, cosubstrate: D-ribulose 1,5-bisphosphate); 0.46 s-1 for D-ribulose 1,5-bisphosphate (mutant D263S, cosubstrate: CO2); 0.46 s-1 for CO2 (mutant D263S, cosubstrate: D-ribulose 1,5-bisphosphate); 0.81 s-1 for D-ribulose 1,5-bisphosphate (mutant D263A, cosubstrate: CO2); 0.81 s-1 for CO2 (mutant D263A, cosubstrate: D-ribulose 1,5-bisphosphate); 0.82 s-1 for D-ribulose 1,5-bisphosphate (mutant D263N, cosubstrate: CO2); 0.82 s-1 for CO2 (mutant D263N, cosubstrate: D-ribulose 1,5-bisphosphate); 0.94 s-1 for D-ribulose 1,5-bisphosphate (mutant D263E, cosubstrate: CO2); 0.94 s-1 for CO2 (mutant D263E, cosubstrate: D-ribulose 1,5-bisphosphate); 6.28 s-1 for D-ribulose 1,5-bisphosphate (wild-type, cosubstrate: CO2); 6.28 s-1 for CO2 (wild-type, cosubstrate: D-ribulose 1,5-bisphosphate)
kcat/KM: 12 mM-1 s-1 for CO2 (mutant D263E); 14 mM-1 s-1 for CO2 (wild-type); 15 mM-1 s-1 for CO2 (mutant D263Q); 32 mM-1 s-1 for CO2 (mutant D263N); 44 mM-1 s-1 for CO2 (mutant D263A); 49 mM-1 s-1 for CO2 (mutant D263S); 52 mM-1 s-1 for D-ribulose 1,5-bisphosphate (mutant D263S); 84 mM-1 s-1 for D-ribulose 1,5-bisphosphate (mutant D263N); 160 mM-1 s-1 for D-ribulose 1,5-bisphosphate (mutant D263A); 160 mM-1 s-1 for D-ribulose 1,5-bisphosphate (mutant D263Q); 220 mM-1 s-1 for D-ribulose 1,5-bisphosphate (mutant D263E); 490 mM-1 s-1 for D-ribulose 1,5-bisphosphate (wild-type)
Variants: D263A (kcat and Km (substrate: CO2) (substrate: D-ribulose 1,5-bisphosphate) are reduced compared to wildtype); D263E (kcat and Km (substrate: CO2) (substrate: D-ribulose 1,5-bisphosphate) are reduced compared to wildtype, mutant D263E has a significantly higher Km value for (substrate: CO2) compared to mutant D263N (although both mutants have approximately the same kcat value)); D263N (kcat and Km (substrate: CO2) (substrate: D-ribulose 1,5-bisphosphate) are reduced compared to wildtype, mutant D263N has a significantly lower Km value for (substrate: CO2) compared to mutant D263N (although both mutants have approximately the same kcat value)); D263Q (D263Q shows the lowest value for kcat and Km (substrate: CO2) (substrate: D-ribulose 1,5-bisphosphate)); D263S (kcat and Km (substrate: CO2) (substrate: D-ribulose 1,5-bisphosphate) are reduced compared to wildtype)
pH optimum: 8 (assay at)
Temperature optimum: 25 °C (assay at)
Cloning: expressed in Escherichia coli as a His-tagged fusion protein
Purification: using Ni-NTA chromatography
Names used: Ribulose 1,5-bisphosphate carboxylase; Rubisco

Satagopan, S.; Scott, S.S.; Smith, T.G.; Tabita, F.R. A Rubisco mutant that confers growth under a normally "inhibitory" oxygen concentration (2009), Biochemistry, 48, 9076-9083.
Organisms: Synechococcus
Substrates and products: D-Ribulose 1,5-bisphosphate + CO2 -> ?; D-ribulose 1,5-bisphosphate + O2 + H2O -> ?
KM: 0.025 mM for D-ribulose 1,5-bisphosphate (mutant D103V); 0.027 mM for D-ribulose 1,5-bisphosphate (wild-type); 0.034 mM for D-ribulose 1,5-bisphosphate (mutant A375V); 0.143 mM for CO2 (mutant A375V); 0.186 mM for CO2 (wild-type); 0.269 mM for D-ribulose 1,5-bisphosphate (mutant D103V/A375V); 0.294 mM for CO2 (mutant D103V/A375V); 0.388 mM for CO2 (mutant D103V); 0.85 mM for O2 (wild-type); 0.866 mM for O2 (mutant D103V); 1.088 mM for O2 (mutant A375V); 1.153 mM for O2 (mutant D103V/A375V)
kcat: 0.6 s-1 for D-ribulose 1,5-bisphosphate (mutant A375V, co-substrate: CO2); 0.6 s-1 for CO2 (mutant A375V, co-substrate: D-ribulose 1,5-bisphosphate); 3.1 s-1 for CO2 (mutant A375V/D103V, co-substrate: D-ribulose 1,5-bisphosphate); 3.1 s-1 for D-ribulose 1,5-bisphosphate (mutant D103V/A375V, co-substrate: CO2); 4.9 s-1 for D-ribulose 1,5-bisphosphate (mutant D103V, co-substrate: CO2); 4.9 s-1 for CO2 (mutant D103V, co-substrate: D-ribulose 1,5-bisphosphate); 4.9 s-1 for D-ribulose 1,5-bisphosphate (wild-type, co-substrate: CO2); 4.9 s-1 for CO2 (wild-type, co-substrate: D-ribulose 1,5-bisphosphate)
Variants: A375I (mutant shows only insignificant activity and is not able to complement Rhodobacter capsulatus strain SBI/II- (Rubisco knockout strain)); A375S (mutant shows only insignificant activity and is not able to complement Rhodobacter capsulatus strain SBI/II- (Rubisco knockout strain)); A375V (kcat is highly reduced compared to wild-type, A375V shows 12% activity compared to wild-type, mutant A375V is fully capable of supporting anaerobic phototrophic CO2-dependent growth of the Rhodobacter capsulatus strain SBI/II- (Rubisco knockout strain). Unlike the wild-type Synechococcus enzyme, the A375V mutant is able to support anaerobic photoautotrophic growth at a limiting (1.5%) CO2 concentration. Mutant A375V is able to support aerobic CO2-dependent chemoautotrophic growth and enhance aerobic mixotrophic growth in a complex organic growth media. In contrast to wild-type mutant A375V maintains about 60% of its original activity after a 10 min incubation at 65°C. Thus, the A375V substitution has a pronounced effect on both the structure and function of the enzyme. Km (CO2) value is 23% lower compared to wild-type. Km (O2) value is elevated compared to wild-type. Km (D-ribulose 1,5-bisphosphate) moderately elevated compared to wild-type); D103V (mutant fails to support CO2-dependent growth of cultures of Rhodobacter capsulatus since surface residues involved with large subunit interaction influence the Michaelis constant for CO2, kcat is equal to wild-type, mutant D103V shows comparable amounts of Rubisco activity to wild-type after a 10 min incubation at 65°C. Km (CO2) value higher compared to wild-type. Km (O2) and (D-ribulose 1,5-bisphosphate) value equal to wild-type); D103V/A375V (kcat is moderately reduced compared to wild-type, mutant D103V/A375V shows 63% activity compared to wild-type,mutant A375V is fully capable of supporting anaerobic phototrophic CO2-dependent growth of the Rhodobacter capsulatus strain SBI/II- (Rubisco knockout strain). The A375V substitution on the same gene as the D103V substitution is an intragenic suppressor that restores photoautotrophic growth when the resulting enzyme is used to complement the Rhodobacter capsulatus strain SBI/II- (Rubisco knockout strain). DOuble mutnat D103V/A375V is to a lesser extent (compared to A375V) able to support aerobic CO2-dependent chemoautotrophic growth and enhance aerobic mixotrophic growth in a complex organic growth media. Mutant D103V/A375V shows comparable amounts of Rubisco activity to wild-type after a 10 min incubation at 65°C. Km (CO2) is moderately elevated compared to wild-type. Km (O2) and (D-ribulose 1,5-bisphosphate) elevated compared to wild-type); F97L (mutant is not able to complement Rhodobacter capsulatus strain SBI/II- (Rubisco knockout strain)); F97L/D103V (mutant is not able to complement Rhodobacter capsulatus strain SBI/II- (Rubisco knockout strain)); G176D (mutant is not able to complement Rhodobacter capsulatus strain SBI/II- (Rubisco knockout strain)); G176D/A375V (mutant is not able to complement Rhodobacter capsulatus strain SBI/II- (Rubisco knockout strain). A375V substitution is unable to suppress the negative phenotype of G176D)
Cloning: expressed in Escherichia coli as a His-tagged fusion protein
Purification: using Ni-NTA chromatography and ion-exchange chromatography
Names used: Ribulose 1,5-bisphosphate carboxylase/oxygenase; Rubisco

Muto, M.; Henry, R.E.; Mayfield, S.P. Accumulation and processing of a recombinant protein designed as a cleavable fusion to the endogenous Rubisco LSU protein in Chlamydomonas chloroplast (2009), BMC Biotechnol., 9, 26.
Organisms: Chlamydomonas reinhardtii
Localisation: chloroplast
Application: biotechnology (it is examined if recombinant protein accumulation can be enhanced by genetically fusing the recombinant reporter protein, luciferase, to the carboxy-terminal end of an abundant endogenous protein, the large subunit of ribulose bisphosphate carboxylase. A native protein-processing site from preferredoxin (preFd) is placed between the Rubisco LSU and luciferase coding regions in the fusion protein construct. Results demonstrate the utility of using fusion proteins to enhance recombinant protein accumulation in algal chloroplasts, and also show that engineered proteolytic processing sites can be used to liberate the exogenous protein from the endogenous fusion partner, allowing for the purification of the intended mature protein)
Names used: ribulose bisphosphate carboxylase; Rubisco-LSU